Possible Homo sapiens genes, matched automatically to the figure's text: STAM, STAT3, PIAS2, PIAS3, PIAS1, PTPN2, IL21, CLCF1, STAT1, PIM1, JAK2, CA1, GFAP, FHL1, EP300, GRB2, PIR, MTOR, MAG, JAK1, JAK3, TYK2, CSF3R, CSF3

Caption: Kyoto Encyclopedia of Genes and Genomes (KEGG) analysis of the JAK/STAT Pathway in Trypanosoma cruzi-infected myoblasts. The JAK/STAT Pathway obtained from the KEGG platform was used as template to highlight the effect of Brazil (A), CL (B), Tulahuen (C), and Y (D) strain in L6E9 rat myoblasts. Blue boxes indicate significant upregulation (>1.5-fold), and red boxes indicate significant downregulation (<-1.5-fold). Yellow boxes indicate genes that showed no significant alteration in infected vs. control cultures, whereas white boxes indicate genes that were absent in the analysis (i.e., those that for any reason did not match the exclusion criteria; e.g., a positive signal in all four biological replicas of each group). Extracellular ligands such as IL-6 family of cytokines bind to membrane receptors, including IL-3R and IL-21R, which in turn activate members of the JAK/STAT pathway or, alternatively, of the MAPK signaling pathway. STATs translocate to cell nucleus and activate transcription of genes that can activate cell cycle, apoptosis, or cell differentiation.
Paper: Trypanosoma cruzi Promotes Transcriptomic Remodeling of the JAK/STAT Signaling and Cell Cycle Pathways in Myoblasts. Lindice M. Nisimura, et al. Front Cell Infect Microbiol. 2020;10:255. PMC7313395, F2
Pathway figure: Kyoto Encyclopedia of Genes and Genomes (KEGG) analysis of the JAK/STAT Pathway in Trypanosoma cruzi-infected myoblasts
